EC 4.2.1.11: phosphopyruvate hydratase (BRENDA) (part 4 of 7)
Reaction: 2-phospho-D-glycerate = phosphoenolpyruvate + H2O

Vanegas, G.; Quinones, W.; Carrasco-Lopez, C.; Concepcion, J.L.; Albericio, F.; Avilan, L. Enolase as a plasminogen binding protein in Leishmania mexicana (2007), Parasitol. Res., 101, 1511-1516.
Organisms: Leishmania mexicana, Leishmania mexicana AZV
Protein: ENO (Q3HL75) [Leishmania mexicana, Leishmania mexicana AZV]
Natural substrates and products: 2-phospho-D-glycerate <=> phosphoenolpyruvate + H2O [Leishmania mexicana, Leishmania mexicana AZV]
Inhibitors (-): antibodies against enolase inhibits up to 60% of plasminogen binding [Leishmania mexicana]
Specific activity: recombinant enolase has plasminogen binding activity, similarities to nine amino-acid internal plasminogen-binding motif of Streptococcus pneumoniae, enolase as one of the plasminogen receptors in the parasite predicted [Leishmania mexicana]
Localisation: cytosol (microsomal fraction analyzed) [Leishmania mexicana]
Source tissue: promastigote (for in vivo binding studies to human plasminogen) [Leishmania mexicana]
Purification: recombinant protein [Leishmania mexicana]
Names used: enolase [Leishmania mexicana]

Kang, H.J.; Jung, S.K.; Kim, S.J.; Chung, S.J. Structure of human alpha -enolase (hENO1), a multifunctional glycolytic enzyme (2008), Acta Crystallogr. Sect. D, D64, 651-657.
Organisms: Homo sapiens
Protein: ENO1 (P06733)
Crystal structure: at room temperature using the hanging-drop vapour-diffusion method for structure analysis by X-ray diffraction
Cloning: subcloned in Escherichia coli
Names used: alpha-enolase; hENO1; human alpha-enolase

Jin, X.; Wang, L.S.; Xia, L.; Zheng, Y.; Meng, C.; Yu, Y.; Chen, G.Q.; Fang, N.Y. Hyper-phosphorylation of alpha-enolase in hypertrophied left ventricle of spontaneously hypertensive rat (2008), Biochem. Biophys. Res. Commun., 371, 804-809.
Organisms: Rattus norvegicus
Protein: Eno1 (P04764) (spontaneously hypertensive rats (SHR) and Wistar Kyoto (WKY) rats)
Substrates and products: phosphoenolpyruvate + H2O <=> 2-phospho-D-glycerate
Source tissue: atrium; left ventricle; right ventricle
Subunits: x * 47000 about, 2D-gel electrophoresis
Molecular weight: 47000 Da (x * 47000 about, 2D-gel electrophoresis)
Names used: alpha-enolase

Gomes, R.A.; Oliveira, L.M.; Silva, M.; Ascenso, C.; Quintas, A.; Costa, G.; Coelho, A.V.; Sousa Silva, M.; Ferreira, A.E.; Ponces Freire, A.; Cordeiro, C. Protein glycation in vivo: functional and structural effects on yeast enolase (2008), Biochem. J., 416, 317-326.
Organisms: Saccharomyces cerevisiae
Protein: ENO1 (P00924) (strain BY4741 and strain DELTAGLO1)
Substrates and products: phosphoenolpyruvate + H2O <=> 2-phospho-D-glycerate
Post-translational modification: in vivo- and in vitro-glycation induce a considerable irreversible activity loss
Subunits: dimer (2 * 46000)
Molecular weight: 46000 Da (2 * 46000); 90000 Da (far-UV CD spectroscopy after size-exclusion chromatography)
Names used: 2-phospho-D-glycerate hydrolase; enolase; enolase2p; yeast enolase

Agarwal, S.; Kulshreshtha, P.; Bambah Mukku, D.; Bhatnagar, R. alpha-Enolase binds to human plasminogen on the surface of Bacillus anthracis (2008), Biochim. Biophys. Acta, 1784, 986-994.
Organisms: Bacillus anthracis
Natural substrates and products: phosphoenolpyruvate + H2O <=> 2-phospho-D-glycerate (analysis of pathogenesis of Bacillus anthracis: binding of human plasminogen and laminin)
KM: 3.3 mM for phosphoenolpyruvate (recombinant protein)
Specific activity: Vmax at 37°C and pH 6.8: 0.506 micromol/min/mg for the recombinant protein
Localisation: cell surface
Molecular weight: 47000 Da (SDS-PAGE)
pH optimum: 6.8 (at 37°C, recombinant protein)
Temperature optimum: 37 °C (at pH 6.8, recombinant protein)
Temperature range: 25-45 °C (at pH 6.8, recombinant protein)
Cloning: expressed in Escherichia coli
Names used: alpha-enolase; rBaEn (recombinant protein expressed in Escherichia coli with a 6×-His tag)

Mor, I.; Bruck, T.; Greenberg, D.; Berson, A.; Schreiber, L.; Grisaru, D.; Soreq, H. Alternate AChE-R variants facilitate cellular metabolic activity and resistance to genotoxic stress through enolase and RACK1 interactions (2008), Chem. Biol. Interact., 175, 11-21.
Organisms: Oryctolagus cuniculus
Substrates and products: 2-phospho-D-glycerate <=> phosphoenolpyruvate + H2O
Activators (+): acetylcholinesterase C-terminal peptide ARP (the 26-amino-acid-long acetylcholinesterase C-terminal peptide ARP elevates activity of enolase in dose-dependent manner: 200 nM ARP by 7.1%, 600 nM ARP by 12.5%)
Specific activity: 31.2 nmol 2-PGA converted/min/36nM enolase
Source tissue: muscle
Names used: enolase; enolase-beta

Bolten, K.E.; Marsh, A.E.; Reed, S.M.; Dubey, J.P.; Toribio, R.E.; Saville, W.J. Sarcocystis neurona: molecular characterization of enolase domain I region and a comparison to other protozoa (2008), Exp. Parasitol., 120, 108-112.
Organisms: Besnoitia darlingi, Sarcocystis dasypi, Sarcocystis falcatula, Sarcocystis neurona
Protein: Q4KVK5 [Besnoitia darlingi]; Q2THT8 (isolate not clearly defined) [Sarcocystis dasypi]; Q4KYL2 (isolates SFCornell, SF-Daft, SF-Florida) [Sarcocystis falcatula]; Q4KYL6 (isolates SN-UCD1, SN-37R, SN-MU1, SN-MU2, SN-MUCAT2, SN-OT1) [Sarcocystis neurona]
Source tissue: merozoite [Sarcocystis neurona]; schizont [Sarcocystis neurona]
Molecular weight: 47000 Da (immunoblot analysis) [Sarcocystis neurona, Sarcocystis falcatula, Sarcocystis dasypi, Besnoitia darlingi]
Names used: 2-phospho-D-glycerate hydrolase [Sarcocystis neurona, Sarcocystis falcatula, Sarcocystis dasypi, Besnoitia darlingi]; enolase [Sarcocystis neurona, Sarcocystis falcatula, Sarcocystis dasypi, Besnoitia darlingi]; enolase 1 [Sarcocystis neurona]

Mundodi, V.; Kucknoor, A.S.; Alderete, J.F. Immunogenic and plasminogen-binding surface-associated alpha -enolase of Trichomonas vaginalis (2008), Infect. Immun., 76, 523-531.
Organisms: Trichomonas vaginalis
Localisation: cell surface
Source tissue: culture supernatant
Cloning: recombinant protein expressed as a glutathione S-transferase GST::tv-ENO1 fusion protein in Escherichia coli, cleaved using thrombin
Names used: alpha-enolase; tv-ENO1; tv-rENO1 (recombinant protein expressed as a glutathione S-transferase GST::tv-ENO1 fusion protein in Escherichia coli, cleaved using thrombin)

Esgleas, M.; Li, Y.; Hancock, M.A.; Harel, J.; Dubreuil, J.D.; Gottschalk, M. Isolation and characterization of alpha-enolase, a novel fibronectin-binding protein from Streptococcus suis (2008), Microbiology, 154, 2668-2679.
Organisms: Streptococcus suis
Natural substrates and products: 2-phospho-D-glycerate <=> phosphoenolpyruvate + H2O (analysis of pathogenesis of Streptococcus suis: rSsEno binds to fibronectin and plasminogen)
Localisation: cell wall; cytoplasm
Source tissue: culture supernatant
Molecular weight: 52000 Da
Cloning: subcloned in Escherichia coli
Names used: alpha-enolase; rSsEno (recombinant Streptococcus suis-enolase-protein with a His tag expressed in Escherichia coli); SsEno

Hsu, K.W.; Hsieh, R.H.; Lee, Y.H.; Chao, C.H.; Wu, K.J.; Tseng, M.J.; Yeh, T.S. The activated Notch1 receptor cooperates with alpha-enolase and MBP-1 in modulating c-myc activity (2008), Mol. Cell. Biol., 28, 4829-4842.
Organisms: Homo sapiens
Localisation: nucleus (in some human cancer cell lines)
Source tissue: HeLa cell
Names used: alpha-enolase

Wang, J.; Zhou, Y.F.; Li, L.F.; Su, X.D. Crystallization and preliminary X-ray analysis of human liver alpha-enolase (2009), Acta Crystallogr. Sect. F, 65, 288-290.
Organisms: Homo sapiens
Protein: ENO1 (P06733)
Substrates and products: 2-phospho-D-glycerate <=> phosphoenolpyruvate + H2O
Source tissue: liver
Subunits: monomer (1 * 50000, gel filtration)
Molecular weight: 47000 Da (calculated from amino acid sequence); 50000 Da (gel filtration); 51000 Da (His-tagged enzyme, SDS-PAGE)
Crystal structure: hanging drop vapor diffusion method, using 0.1 M ammonium acetate, 0.1 M bis-tris pH 5.5, 20% (w/v) polyethylene glycol monomethyl ether 2000
Cloning: expressed in Escherichia coli BL21(DE3) cells
Purification: HiTrap Ni2+-chelating column chromatography and Superdex 75 gel filtration
Names used: 2-phospho-D-glycerate hydrolyase; alpha-enolase; ENO1; enolase

Pietkiewicz, J.; Bednarz-Misa, I.; Jermakow, K.; Gamian, A. Enolase from Klebsiella pneumoniae and human muscle cells II. Kinetic parameters and sensitivity to fluoride and phosphate inhibitors (2009), Adv. Clin. Exp. Med., 18, 221-233.
Organisms: Homo sapiens, Klebsiella pneumoniae
Substrates and products: 2-phospho-D-glycerate <=> phosphoenolpyruvate + H2O [Homo sapiens, Klebsiella pneumoniae]
Metals and ions: Mg2+ (maximal specific activity with respect to 2-phospho-D-glycerate is achieved in the presence of 1 mM Mg2+, in the presence of 0.1 mM MnSO4 or 0.24 mM ZnSO4 (i.e. the optimal concentrations of Mn2+ or Zn2+ ions), only 46% and 14%, respectively, of the activity determined for the Mg2+-stimulated reaction is found) [Homo sapiens, Klebsiella pneumoniae]
Inhibitors (-): fluoride (the inhibitory effect of fluoride alone is noncompetitive, but it is competitive in the presence of a low phosphate level) [Homo sapiens, Klebsiella pneumoniae]; Mg2+ (inhibitory in excess) [Homo sapiens, Klebsiella pneumoniae]; Mn2+ (inhibitory in excess) [Homo sapiens, Klebsiella pneumoniae]; phosphate (at a high phosphate concentration, noncompetitive inhibition is found and at a lower concentration competitive inhibition) [Homo sapiens, Klebsiella pneumoniae]; Zn2+ (inhibitory in excess) [Homo sapiens, Klebsiella pneumoniae]
Ki: 0.32 mM for phosphate (in 50 mM imidazole-HCl buffer, pH 6.8, with 3 mM MgSO4, 0.4 M KCl) [Homo sapiens]; 0.9 mM for phosphate (in 50 mM imidazole-HCl buffer, pH 7.8, with 1 mM MgSO4, 0.4 M KCl) [Klebsiella pneumoniae]; 1.266 mM for Mn2+ (in 50 mM imidazole-HCl buffer, pH 7.8, with 1 mM MgSO4, 0.4 M KCl) [Klebsiella pneumoniae]; 1.58 mM for Zn2+ (in 50 mM imidazole-HCl buffer, pH 6.8, with 3 mM MgSO4, 0.4 M KCl) [Homo sapiens]; 2.2 mM for fluoride (at low phosphate concentrations (4-6 mM), in 50 mM imidazole-HCl buffer, pH 7.8, with 1 mM MgSO4, 0.4 M KCl) [Klebsiella pneumoniae]; 2.34 mM for Zn2+ (in 50 mM imidazole-HCl buffer, pH 7.8, with 1 mM MgSO4, 0.4 M KCl) [Klebsiella pneumoniae]; 3.04 mM for Mn2+ (in 50 mM imidazole-HCl buffer, pH 6.8, with 3 mM MgSO4, 0.4 M KCl) [Homo sapiens]; 3.249 mM for Mg2+ (in 50 mM imidazole-HCl buffer, pH 7.8, with 1 mM MgSO4, 0.4 M KCl) [Klebsiella pneumoniae]; 14.37 mM for Mg2+ (in 50 mM imidazole-HCl buffer, pH 6.8, with 3 mM MgSO4, 0.4 M KCl) [Homo sapiens]; 18.8 mM for fluoride (at low phosphate concentrations (4-6 mM), in 50 mM imidazole-HCl buffer, pH 6.8, with 3 mM MgSO4, 0.4 M KCl) [Homo sapiens]
KM: 0.199 mM for 2-phospho-D-glycerate (in 50 mM imidazole-HCl buffer, pH 6.8, with 3 mM MgSO4, 0.4 M KCl) [Homo sapiens]; 0.425 mM for 2-phospho-D-glycerate (in 50 mM imidazole-HCl buffer, pH 7.8, with 1 mM MgSO4, 0.4 M KCl) [Klebsiella pneumoniae]; 0.657 mM for phosphoenolpyruvate (in 50 mM imidazole-HCl buffer, pH 7.8, with 1 mM MgSO4, 0.4 M KCl) [Klebsiella pneumoniae]; 0.702 mM for phosphoenolpyruvate (in 50 mM imidazole-HCl buffer, pH 6.8, with 3 mM MgSO4, 0.4 M KCl) [Homo sapiens]
kcat: 15.47 s-1 for phosphoenolpyruvate (in 50 mM imidazole-HCl buffer, pH 7.8, with 1 mM MgSO4, 0.4 M KCl) [Klebsiella pneumoniae]; 34.07 s-1 for phosphoenolpyruvate (in 50 mM imidazole-HCl buffer, pH 6.8, with 3 mM MgSO4, 0.4 M KCl) [Homo sapiens]; 52.7 s-1 for 2-phospho-D-glycerate (in 50 mM imidazole-HCl buffer, pH 7.8, with 1 mM MgSO4, 0.4 M KCl) [Klebsiella pneumoniae]; 81.68 s-1 for 2-phospho-D-glycerate (in 50 mM imidazole-HCl buffer, pH 6.8, with 3 mM MgSO4, 0.4 M KCl) [Homo sapiens]
kcat/KM: 23.5 mM-1 s-1 for phosphoenolpyruvate (in 50 mM imidazole-HCl buffer, pH 7.8, with 1 mM MgSO4, 0.4 M KCl) [Klebsiella pneumoniae]; 48.5 mM-1 s-1 for phosphoenolpyruvate (in 50 mM imidazole-HCl buffer, pH 6.8, with 3 mM MgSO4, 0.4 M KCl) [Homo sapiens]; 124 mM-1 s-1 for 2-phospho-D-glycerate (in 50 mM imidazole-HCl buffer, pH 7.8, with 1 mM MgSO4, 0.4 M KCl) [Klebsiella pneumoniae]; 410 mM-1 s-1 for 2-phospho-D-glycerate (in 50 mM imidazole-HCl buffer, pH 6.8, with 3 mM MgSO4, 0.4 M KCl) [Homo sapiens]
Localisation: cytoplasm [Homo sapiens, Klebsiella pneumoniae]
Source tissue: muscle [Homo sapiens]
pH optimum: 6.8 [Homo sapiens]; 7.8 [Klebsiella pneumoniae]
Names used: 2-phospho-D-glycerate hydrolyase [Homo sapiens, Klebsiella pneumoniae]; enolase [Homo sapiens, Klebsiella pneumoniae]

Bednarz-Misa, I.; Pietkiewicz, J.; Bana?, T.; Gamian, A. Enolase from Klebsiella pneumoniae and human muscle cells. I. Purification and comparative molecular studies (2009), Adv. Clin. Exp. Med., 18, 71-78.
Organisms: Homo sapiens, Klebsiella pneumoniae
Substrates and products: 2-phospho-D-glycerate <=> phosphoenolpyruvate + H2O [Homo sapiens, Klebsiella pneumoniae]
Metals and ions: Mg2+ (dependent on) [Homo sapiens, Klebsiella pneumoniae]
Specific activity: 0.41 µmol/min/mg (crude extract, at pH 7.8) [Klebsiella pneumoniae]; 0.9 µmol/min/mg (crude extract, at pH 6.8) [Homo sapiens]; 31.2 µmol/min/mg (after 76.1fold purification, at pH 7.8) [Klebsiella pneumoniae]; 75 µmol/min/mg (after 83fold purification, at pH 6.8) [Homo sapiens]
Source tissue: muscle [Homo sapiens]
Subunits: homodimer (2 * 45000, SDS-PAGE) [Homo sapiens]; homodimer (2 * 47000, SDS-PAGE) [Klebsiella pneumoniae]
Molecular weight: 45000 Da (2 * 45000, SDS-PAGE) [Homo sapiens]; 47000 Da (2 * 47000, SDS-PAGE) [Klebsiella pneumoniae]; 94000 Da (native enzyme, gel filtration) [Klebsiella pneumoniae]
Purification: ammonium sulfate precipitation, DEAE Sephadex A-50 gel filtration, Sephadex G-100 gel filtration [Klebsiella pneumoniae]; ammonium sulfate precipitation, DEAE-Sephadex A-50 gel filtration, CM-Sephadex gel filtration, and QAE-Sephadex gel filtration [Homo sapiens]
Names used: 2-phosphopyruvate hydrolyase [Homo sapiens, Klebsiella pneumoniae]; enolase [Homo sapiens, Klebsiella pneumoniae]

Vora, H.K.; Shaik, F.R.; Pal-Bhowmick, I.; Mout, R.; Jarori, G.K. Effect of deletion of a plant like pentapeptide insert on kinetic, structural and immunological properties of enolase from Plasmodium falciparum (2009), Arch. Biochem. Biophys., 485, 128-138.
Organisms: Plasmodium falciparum
Substrates and products: 2-phospho-D-glycerate <=> phosphoenolpyruvate + H2O
KM: 0.04 mM for 2-phospho-D-glycerate (recombinant, dimeric enzyme); 0.04 mM for 2-phospho-D-glycerate (recombinant, His-tagged, hexameric enzyme)
kcat: 20.6 s-1 for 2-phospho-D-glycerate (recombinant, dimeric enzyme); 22.2 s-1 for 2-phospho-D-glycerate (recombinant, His-tagged, hexameric enzyme)
kcat/KM: 520 mM-1 s-1 for 2-phospho-D-glycerate (recombinant, dimeric enzyme); 560 mM-1 s-1 for 2-phospho-D-glycerate (recombinant, His-tagged, hexameric enzyme)
Variants: deletion of a plant like pentapeptide insert 104EWGWS108 in a highly conserved surface loop of the protein results in about 100fold decrease in kcat/Km and causes dissociation of dimeric form into monomers
Subunits: homodimer (gel filtration)
Molecular weight: 155000 Da (gel filtration)
Thermal stability: 44.7 °C (dimeric recombinant enolase shows two transitions which corresponds to dissociation of dimer in to monomer (Tm of 44.7°C)); 58.1 °C (dimeric recombinant enolase shows two transitions which corresponds to unfolding of monomer (Tm of 58.1°C))
Cloning: expressed in Escherichia coli BL21(DE3) cells
Purification: glutathione-Sepharose beads chromatography, gel filtration
Names used: enolase

Zhang, Y.; Zhang, G.; Zhang, J.; Wang, X.; Wang, J. Mutagenesis of the enolase-phosphatase gene in Xanthomonas oryzae pv. oryzae affects growth on methylthioadenosine and in vivo S-adenosylmethionine pools (2009), Arch. Microbiol., 191, 773-783.
Organisms: Xanthomonas oryzae
Protein: mtnC (Q5H0Y0) (Xanthomonas oryzae pv. oryzae)
Natural substrates and products: 2-phospho-D-glycerate <=> phosphoenolpyruvate + H2O
Names used: Enolase-phosphatase E1; XEP

Wygrecka, M.; Marsh, L.M.; Morty, R.E.; Henneke, I.; Guenther, A.; Lohmeyer, J.; Markart, P.; Preissner, K.T. Enolase-1 promotes plasminogen-mediated recruitment of monocytes to the acutely inflamed lung (2009), Blood, 113, 5588-5598.
Organisms: Homo sapiens
Natural substrates and products: 2-phospho-D-glycerate <=> phosphoenolpyruvate + H2O
Function: physiological function (ENO-1 binds plasminogen at the cell surface, enhancing local plasmin production, overexpression of ENO-1 in U937 cells increases their migratory and matrix-penetrating capacity)
Expression: up-regulated (lipopolysaccharide rapidly up-regulates ENO-1 cell-surface expression)
Localisation: cytoplasm
Source tissue: monocyte; U-937 cell
Names used: ENO-1; enolase-1

Tu, S.H.; Chang, C.C.; Chen, C.S.; Tam, K.W.; Wang, Y.J.; Lee, C.H.; Lin, H.W.; Cheng, T.C.; Huang, C.S.; Chu, J.S.; Shih, N.Y.; Chen, L.C.; Leu, S.J.; Ho, Y.S.; Wu, C.H. Increased expression of enolase alpha in human breast cancer confers tamoxifen resistance in human breast cancer cells (2010), Breast Cancer Res. Treat., 121, 539-553.
Organisms: Homo sapiens
Substrates and products: 2-phospho-D-glycerate <=> phosphoenolpyruvate
Source tissue: AU-565 cell; breast cancer cell; BT-483 cell; HBL-100 cell; MCF-10A cell; MCF-7 cell; MDA-MB-231 cell; MDA-MB-453 cell
Application: medicine (changes in tumor ENO-1 levels are related to clinical 4-hydroxytamoxifen therapeutic outcome, downregulation of ENO-1 can be utilized as a pharmacological approach for overcoming 4-hydroxytamoxifen resistance in breast cancer therapy)
Names used: ENO-1; enolase-alpha

Jang, S.M.; Kim, J.W.; Kim, C.H.; Kim, D.; Rhee, S.; Choi, K.H. p19(ras) Represses proliferation of non-small cell lung cancer possibly through interaction with neuron-specific enolase (NSE) (2010), Cancer Lett., 289, 91-98.
Organisms: Homo sapiens
Substrates and products: 2-phospho-D-glycerate <=> phosphoenolpyruvate + H2O
Inhibitors (-): p19ras (when full-length p19ras and C-terminal region are bound to NSE, it inhibits the enzymatic activity of NSE, p19ras interacts with enolase alpha and represses its enzymatic activity in vitro)
Source tissue: HEK-293 cell; NCI-H1299 cell; neuron
Cloning: expressed in Escherichia coli BL21 cells
Purification: glutathione-Sepharose 4B bead chromatography, gel filtration
Names used: Eno-alpha; Eno2; enolase 2; enolase alpha; enolase gamma; neuron-specific enolase; NSE

Al-Rawi, N.H.; Atiyah, K.M. Salivary neuron specific enolase: an indicator for neuronal damage in patients with ischemic stroke and stroke-prone patients (2009), Clin. Chem. Lab. Med., 47, 1519-1524.
Organisms: Homo sapiens
Natural substrates and products: 2-phospho-D-glycerate <=> phosphoenolpyruvate
Source tissue: saliva; serum
Application: medicine (salivary neuron specific enolase is an indicator for neuronal damage in patients with ischemic stroke and stroke-prone patients)
Names used: neuron specific enolase; NSE

Ruan, K.; Duan, J.; Bai, F.; Lemaire, M.; Ma, X.; Bai, L. Function of Dunaliella salina (Dunaliellaceae) enolase and its expression during stress (2009), Eur. J. Phycol., 44, 207-214.
Organisms: Dunaliella salina
Expression: enolase protein level decreases by more than 50% after 1.5-3 h exposure to hyperosmotic salt stress (down-regulated); enolase is induced under heat-shock treatment (up-regulated)
Subunits: dimer native enzyme
Cloning: expressed in Escherichia coli BL21 cells
Names used: enolase

Segovia-Gamboa, N.C.; Chavez-Munguia, B.; Medina-Flores, Y.; Cazares-Raga, F.E.; Hernandez-Ramirez, V.I.; Martinez-Palomo, A.; Talamas-Rohana, P. Entamoeba invadens, encystation process and enolase (2010), Exp. Parasitol., 125, 63-69.
Organisms: Entamoeba invadens, Entamoeba invadens IP-1
Function: physiological function (enolase plays a role in encystation) [Entamoeba invadens]
Expression: up-regulated (levels of enolase mRNA are increased in encysting cells) [Entamoeba invadens]
Localisation: cytoplasm [Entamoeba invadens]
Source tissue: trophozoite [Entamoeba invadens]
Molecular weight: 48000 Da (SDS-PAGE) [Entamoeba invadens]
pI: 5.9 (isoelectric focusing) [Entamoeba invadens]
Names used: enolase [Entamoeba invadens]

Prabhakar, V.; Loettgert, T.; Gigolashvili, T.; Bell, K.; Fluegge, U.I.; Haeusler, R.E. Molecular and functional characterization of the plastid-localized phosphoenolpyruvate enolase (ENO1) from Arabidopsis thaliana (2009), FEBS Lett., 583, 983-991.
Organisms: Arabidopsis thaliana
Substrates and products: 2-phospho-D-glycerate <=> phosphoenolpyruvate + H2O; 3-phospho-D-glycerate -> ?
KM: 0.082 mM for 2-phospho-D-glycerate (at pH 8.0); 0.149 mM for 2-phospho-D-glycerate (at pH 7.0); 0.18 mM for phosphoenolpyruvate (at pH 8.0); 0.39 mM for 3-phospho-D-glycerate (at pH 7.0); 0.534 mM for phosphoenolpyruvate (at pH 7.0); 1.281 mM for 3-phospho-D-glycerate (at pH 8.0)
Localisation: plastid
Source tissue: ENO1 is expressed in most heterotrophic tissues but not in the mesophyll of leaves; non-root-hair cell; trichome
Molecular weight: 51500 Da (calculated from amino acid sequence); 61200 Da (estimated from SDS-PAGE)
pH optimum: 7 (in the direction of 2-phospho-D-glycerate formation); 8 (in the direction of phosphoenolpyruvate formation)
Cloning: expressed in Escherichia coli BL21 cells
Purification: Ni-NTA column chromatography, gel filtration
Names used: ENO1; phosphoenolpyruvate enolase

Brewer, J.M.; McKinnon, J.S.; Phillips, R.S. Stopped-flow studies of the reaction of D-tartronate semialdehyde-2-phosphate with human neuronal enolase and yeast enolase 1 (2010), FEBS Lett., 584, 979-983.
Organisms: Homo sapiens, Saccharomyces cerevisiae
Natural substrates and products: 2-phospho-D-glycerate <=> phosphoenolpyruvate + H2O [Homo sapiens, Saccharomyces cerevisiae]
Substrates and products: D-tartronate semialdehyde phosphate -> ? (slowly-reacting strongly bound chromophoric substrate) [Homo sapiens, Saccharomyces cerevisiae]
Metals and ions: Mg2+ (required for activity) [Homo sapiens, Saccharomyces cerevisiae]
Inhibitors (-): Mg2+ (Mg2+ is inhibitory at 30 mM to the physiological reaction, but not to the reaction with D-tartronate semialdehyde phosphate) [Homo sapiens, Saccharomyces cerevisiae]
Source tissue: neuron [Homo sapiens]
Cloning: expressed in Escherichia coli [Homo sapiens]
Names used: 2-phospho-D-glycerate hydrolyase [Homo sapiens, Saccharomyces cerevisiae]; enolase 1 [Saccharomyces cerevisiae]; enolase gamma [Homo sapiens]; neuronal enolase [Homo sapiens]

Lu, N.; Zhang, Y.; Li, H.; Gao, Z. Oxidative and nitrative modifications of alpha-enolase in cardiac proteins from diabetic rats (2010), Free Radic. Biol. Med., 48, 873-881.
Organisms: Rattus norvegicus
Protein: Eno1 (P04764)
Substrates and products: 2-phospho-D-glycerate <=> phosphoenolpyruvate + H2O
Expression: down-regulated (tyrosine nitration inactivates enolase); up-regulated (after 6 weeks of streptozotocin administration, the cardiac proteins from diabetic rats show the levels of alpha-enolase expression and protein tyrosine nitration are clearly increased, whereas the enolase activity and oxidation status are not significantly changed)
Source tissue: heart
Molecular weight: 47000 Da
Application: medicine (the up-regulation of alpha-enolase expression can be a protective mechanism to neutralize oxidative and nitrative stress in diabetes)
Names used: 2-phospho-D-glyceratehydrolyase; alpha-enolase

Falabella, P.; Riviello, L.; De Stradis, M.L.; Stigliano, C.; Varricchio, P.; Grimaldi, A.; de Eguileor, M.; Graziani, F.; Gigliotti, S.; Pennacchio, F. Aphidius ervi teratocytes release an extracellular enolase (2009), Insect Biochem. Mol. Biol., 39, 801-813.
Organisms: Aphidius ervi
Protein: eno (C9YSH7)
Substrates and products: 2-phospho-D-glycerate <=> phosphoenolpyruvate + H2O
Metals and ions: Mg2+ (the highest activation rate of the enzymatic activity is reached at 5 mM Mg2+ and remains unchanged up to 25 mM)
KM: 0.086 mM for 2-phospho-D-glycerate (in 81 mM triethanolamine/HCl, pH 7.4, at 25°C)
Localisation: extracellular
Source tissue: embryo; larva; teratocyte (present in the teratocytes and released in the host haemocoel)
Subunits: dimer (2 * 49000, gel filtration, the recombinant protein produced in bacteria under native conditions is a dimer)
Molecular weight: 49000 Da (2 * 49000, gel filtration, the recombinant protein produced in bacteria under native conditions is a dimer); 98000 Da (gel filtration)
Cloning: expressed in Escherichia coli Rosettagami (DE3) cells
Purification: Ni-NTA-agarose column chromatography, gel filtration
Names used: ENO; enolase; p45

Cappello, P.; Tomaino, B.; Chiarle, R.; Ceruti, P.; Novarino, A.; Castagnoli, C.; Migliorini, P.; Perconti, G.; Giallongo, A.; Milella, M.; Monsurro, V.; Barbi, S.; Scarpa, A.; Nistico, P.; Giovarelli, M.; Novelli, F. An integrated humoral and cellular response is elicited in pancreatic cancer by alpha-enolase, a novel pancreatic ductal adenocarcinoma-associated antigen (2009), Int. J. Cancer, 125, 639-648.
Organisms: Homo sapiens
Natural substrates and products: 2-phospho-D-glycerate <=> phosphoenolpyruvate + H2O
Function: physiological function (alpha-enolase is a glycolytic enzyme that also acts as a surface plasminogen receptor, alpha-enolase elicits a pancreatic ductal adenocarcinoma cell-specific, integrated humoral and cellular response)
Expression: up-regulated (alpha-enolase is overexpressed at both mRNA and protein levels in pancreatic ductal adenocarcinoma cells)
Localisation: cell surface
Source tissue: CFPAC-1 cell; K-562 cell; MiaPaCa-2 cell; PaCa-44 cell; PANC-1 cell; pancreatic ductal adenocarcinoma cell
Cloning: expressed in Escherichia coli BL21(DE3) cells
Purification: Ni2+-affinity column chromatography
Application: medicine (alpha-enolase is a pancreatic ductal adenocarcinoma-associated antigen)
Names used: alpha-enolase

Pietkiewicz, J.; Gamian, A.; Staniszewska, M.; Danielewicz, R. Inhibition of human muscle-specific enolase by methylglyoxal and irreversible formation of advanced glycation end products (2009), J. Enzyme Inhib. Med. Chem., 24, 356-364.
Organisms: Homo sapiens
Substrates and products: 2-phospho-D-glycerate <=> phosphoenolpyruvate + H2O
Metals and ions: Mg2+ (required for activity, the optimum concentration is 3 mM)
Inhibitors (-): methylglyoxal (incubation of0.015 mM enzyme with 2 mM, 3.1 mM and 4.34 mM methylglyoxal in 100 mM phosphate buffer pH 7.4 for 3 h causes the loss a 32%, 55% and 82% of initial specific activity, respectively. Inhibition of enolase by methylglyoxal and formation of enolase-derived glycation products arises more effectively in slight alkaline conditions and in the presence of inorganic phosphate)
KM: 0.2 mM for 2-phospho-D-glycerate (native enzyme, in the absence of methyglyoxal, in 50 mM imidazole-HCl buffer, pH 6.8, with 0.4 M KCl and 3 mM MgSO4); 0.58 mM for phosphoenolpyruvate (native enzyme, in the absence of methyglyoxal, in 50 mM imidazole-HCl buffer, pH 6.8, with 0.4 M KCl and 3 mM MgSO4); 0.66 mM for 2-phospho-D-glycerate (glycated enzyme, in the presence of 40% (v/v) methyglyoxal, in 50 mM imidazole-HCl buffer, pH 6.8, with 0.4 M KCl and 3 mM MgSO4); 0.83 mM for phosphoenolpyruvate (glycated enzyme, in the presence of 40% (v/v) methyglyoxal, in 50 mM imidazole-HCl buffer, pH 6.8, with 0.4 M KCl and 3 mM MgSO4)
Source tissue: skeletal muscle
pH optimum: 6.8
Stability: the enzyme maintains only 5% of the initial catalytic activity upon glycation for the first 90 min
Names used: 2-phospho-D-glycerate hydrolyase; enolase

Feng, Y.; Pan, X.; Sun, W.; Wang, C.; Zhang, H.; Li, X.; Ma, Y.; Shao, Z.; Ge, J.; Zheng, F.; Gao, G.F.; Tang, J. Streptococcus suis enolase functions as a protective antigen displayed on the bacterial cell surface (2009), J. Infect. Dis., 200, 1583-1592.
Organisms: Streptococcus suis, Streptococcus suis 05ZYH33
Protein: eno (C6GGT7) (serotype 2) [Streptococcus suis, Streptococcus suis 05ZYH33]
Substrates and products: 2-phospho-D-glycerate <=> phosphoenolpyruvate + H2O [Streptococcus suis, Streptococcus suis 05ZYH33]
KM: 2.47 mM for 2-phospho-D-glycerate (in 100 mM HEPES, 10 mM MgCl2, and 7.7 mM KCl, pH 7.0, at 37°C) [Streptococcus suis]
Function: physiological function (enolase functions as a protective antigen displayed on the bacterial cell surface) [Streptococcus suis]
Localisation: cell surface [Streptococcus suis]
Subunits: octamer [Streptococcus suis]
Molecular weight: 440000 Da (gel filtration) [Streptococcus suis]
Cloning: expressed in Escherichia coli BL21 (DE3) cells [Streptococcus suis]
Purification: His-Trap column chromatography [Streptococcus suis]
Names used: enolase [Streptococcus suis]

Donofrio, F.C.; Calil, A.C.; Miranda, E.T.; Almeida, A.M.; Benard, G.; Soares, C.P.; Veloso, S.N.; Soares, C.M.; Mendes Giannini, M.J. Enolase from Paracoccidioides brasiliensis: isolation and identification as a fibronectin-binding protein (2009), J. Med. Microbiol., 58, 706-713.
Organisms: Paracoccidioides brasiliensis, Paracoccidioides brasiliensis 18
Protein: A5JQI1 [Paracoccidioides brasiliensis, Paracoccidioides brasiliensis 18]
Substrates and products: 2-phospho-D-glycerate <=> phosphoenolpyruvate + H2O [Paracoccidioides brasiliensis, Paracoccidioides brasiliensis 18]
Molecular weight: 54000 Da (SDS-PAGE) [Paracoccidioides brasiliensis]
pI: 5.6 (isoelectric focusing) [Paracoccidioides brasiliensis]
Purification: gelatin-agarose affinity column chromatography [Paracoccidioides brasiliensis]
Names used: enolase [Paracoccidioides brasiliensis]

Butterfield, D.A.; Lange, M.L. Multifunctional roles of enolase in Alzheimers disease brain: beyond altered glucose metabolism (2009), J. Neurochem., 111, 915-933.
Organisms: Homo sapiens
Substrates and products: 2-phospho-D-glycerate <=> phosphoenolpyruvate + H2O
Function: metabolism (alpha-enolase is involved in glucose metabolism in Alzheimer's disease brain); physiological function (glycolytic/gluconeogenesis enzyme, eye lens tau-crystallin protein, plasminogen binding protein, c-Myc binding protein and transcription factor in tumor formationk)
Expression: up-regulated (alpha-enolase is consistently up-regulated from mild cognitive impairment to Alzheimer's disease)
Localisation: cytosol
Source tissue: brain
Molecular weight: 48000 Da (alpha-enolase)
Names used: alpha-enolase; ENO1; gamma-enolase

Zhou, W.; Capello, M.; Fredolini, C.; Piemonti, L.; Liotta, L.A.; Novelli, F.; Petricoin, E.F. Mass spectrometry analysis of the post-translational modifications of alpha-enolase from pancreatic ductal adenocarcinoma cells (2010), J. Proteome Res., 9, 2929-2936.
Organisms: Homo sapiens
Substrates and products: 2-phospho-D-glycerate <=> phosphoenolpyruvate + H2O
Expression: up-regulated (alpha-enolase is up-regulated in pancreatic ductal adenocarcinoma)
Source tissue: pancreatic ductal adenocarcinoma cell
Post-translational modification: acetylation; alkylation (methylation); phosphoprotein
Subunits: x * 47000, SDS-PAGE
Molecular weight: 47000 Da (x * 47000, SDS-PAGE)
Names used: alpha-enolase

Bhowmick, I.P.; Kumar, N.; Sharma, S.; Coppens, I.; Jarori, G.K. Plasmodium falciparum enolase: stage-specific expression and sub-cellular localization (2009), Malar. J., 8, 179.
Organisms: Plasmodium falciparum
Natural substrates and products: 2-phospho-D-glycerate <=> phosphoenolpyruvate + H2O
Localisation: cytoskeleton; cytosol; in asexual stages, enolase is predominantly present in soluble fraction, while in sexual stages it is mostly associated with particulate fraction; nucleus; plasma membrane; vacuole
Names used: enolase; Pfen

Castaldo, C.; Vastano, V.; Siciliano, R.A.; Candela, M.; Vici, M.; Muscariello, L.; Marasco, R.; Sacco, M. Surface displaced alfa-enolase of Lactobacillus plantarum is a fibronectin binding protein (2009), Microb. Cell Fact., 8, 14.
Organisms: Lactiplantibacillus plantarum, Lactiplantibacillus plantarum LM3
Natural substrates and products: 2-phospho-D-glycerate <=> phosphoenolpyruvate + H2O [Lactiplantibacillus plantarum, Lactiplantibacillus plantarum LM3]
Function: physiological function (alfa-enolase is a fibronectin-binding protein) [Lactiplantibacillus plantarum]
Molecular weight: 48000 Da (SDS-PAGE) [Lactiplantibacillus plantarum]; 48060 Da (MALDI-TOF mass spectrometry) [Lactiplantibacillus plantarum]
Names used: alpha-enolase [Lactiplantibacillus plantarum]; EnoA I [Lactiplantibacillus plantarum]